MNXR174303: chondroitin sulfatase

Reaction: sulfate (MNXM58) + Chondroitin-N-acetyl-galactosamines (MNXM738279) = Chondroitin-GalNAc-6S (MNXM726671) + H2O (WATER)
Not balanced or not checked.
Compounds:
- sulfate (MNXM58; chebi:16189), O4S, charge -2, SMILES O=S(=O)([O-])[O-]
- Chondroitin-N-acetyl-galactosamines (MNXM738279; seedM:cpd26718), C48H73N3O38*3, charge -1, SMILES [*][NH2+][C@@H](CO[C@@H]1OC[C@@H](O[C@@H]2O[C@H](CO)[C@H](O)[C@H](O[C@@H]3O[C@H](CO)[C@H](O)[C@H](O[C@@H]4O[C@H](C(=O)[O-])[C@@H](O[C@@H]5O[C@H](CO)[C@H](O)[C@H](O[C@@H]6O[C@H](C(=O)[O-])[C@@H](O[C@@H]7O[C@H](CO)[C@H](O)[C@H](O[*])[C@H]7NC(C)=O)[C@H](O)[C@H]6O)[C@H]5NC(C)=O)[C@H](O)[C@H]4O)[C@H]3O)[C@H]2O)[C@H](O)[C@H]1O)C([*])=O
- Chondroitin-GalNAc-6S (MNXM726671; seedM:cpd26717), C54H78N3O50S2*3, charge -4, SMILES [*][NH2+][C@@H](CO[C@@H]1OC[C@@H](O[C@@H]2O[C@H](CO)[C@H](O)[C@H](O[C@@H]3O[C@H](CO)[C@H](O)[C@H](O[C@@H]4O[C@H](C(=O)[O-])[C@@H](O[C@@H]5O[C@H](COS(=O)(=O)[O-])[C@H](O)[C@H](O[C@@H]6O[C@H](C(=O)[O-])[C@@H](O[C@@H]7O[C@H](COS(=O)(=O)[O-])[C@H](O)[C@H](OC8O[C@H](C(=O)[O-])[C@@H](O[*])[C@H](O)[C@H]8O)[C@H]7NC(C)=O)[C@H](O)[C@H]6O)[C@H]5NC(C)=O)[C@H](O)[C@H]4O)[C@H]3O)[C@H]2O)[C@H](O)[C@H]1O)C([*])=O
- H2O (WATER; mnx:WATER), H2O, charge 0, SMILES [H]O[H]
EC numbers: 3.1.6.4 (N-acetylgalactosamine-6-sulfatase)

The same reaction in each source database:
- ModelSEED rxn17887 (chondroitin sulfatase; 3.1.6.4-RXN.c; N-acetyl-D-galactosamine-6-sulfate 6-sulfohydrolase; N-acetylgalactosamine 6-sulfatase; N-acetylgalactosamine-6-sulfatase; N-acetylgalactosamine-6-sulfate sulfatase; acetylgalactosamine 6-sulfatase; chondroitinase; galactose-6-sulfate sulfatase): H2O + Chondroitin-GalNAc-6S = Sulfate + H+ + Chondroitin-N-acetyl-galactosamines
- ModelSEED rxn17888 (chondroitin sulfatase; 3.1.6.4-RXN.l; N-acetyl-D-galactosamine-6-sulfate 6-sulfohydrolase; N-acetylgalactosamine 6-sulfatase; N-acetylgalactosamine-6-sulfatase; N-acetylgalactosamine-6-sulfate sulfatase; acetylgalactosamine 6-sulfatase; chondroitinase; galactose-6-sulfate sulfatase): H2O + Chondroitin-GalNAc-6S = Sulfate + H+ + Chondroitin-N-acetyl-galactosamines
